Gene set: XYLEM
Organism: Arabidopsis thaliana
Source: PlantGSEA
PO:0005352 xylem
Collection: other

Genes (50):
- AAP6 (amino acid permease 6)
- AT4G27435 (fiber (DUF1218))
- AtMYB103 (myb domain protein 103)
- ATSBT5.2 (Subtilisin-like serine endopeptidase family protein)
- CSLA02 (cellulose synthase-like A02)
- CTL2 (chitinase-like protein)
- DREB19 (Integrase-type DNA-binding superfamily protein)
- ELF5A-1 (eukaryotic elongation factor 5A-1)
- F8H (glucuronoxylan glucuronosyltransferase, putative)
- FRA8 (Exostosin family protein)
- GATA23 (GATA transcription factor 23)
- GLDP1 (glycine decarboxylase P-protein 1)
- GLDP2 (glycine decarboxylase P-protein 2)
- GUT1 (Exostosin family protein)
- GUT2 (Exostosin family protein)
- HB-8 (homeobox-leucine zipper protein ATHB-8)
- HKT1 (high-affinity K+ transporter 1)
- KNAT7 (homeobox knotted-like protein)
- KT2/3 (potassium transport 2/3)
- MHX (magnesium/proton exchanger)
- MYB20 (myb domain protein 20)
- MYB42 (myb domain protein 42)
- MYB43 (myb domain protein 43)
- MYB52 (myb domain protein 52)
- MYB54 (myb domain protein 54)
- MYB58 (myb domain protein 58)
- MYB61 (myb domain protein 61)
- MYB63 (myb domain protein 63)
- MYB69 (myb domain protein 69)
- MYB85 (myb domain protein 85)
- NAC005 (NAC domain containing protein 5)
- NAC010 (NAC domain containing protein 10)
- NAC012 (NAC domain containing protein 12)
- NAC073 (NAC domain containing protein 73)
- NAC076 (NAC domain containing protein 76)
- NRT1.8 (NITRATE TRANSPORTER 1.8)
- PARVUS (Nucleotide-diphospho-sugar transferases superfamily protein)
- PGLP2 (2-phosphoglycolate phosphatase 2)
- PMT1 (polyol/monosaccharide transporter 1)
- PMT2 (polyol/monosaccharide transporter 2)
- RAC10 (RAC-like 10)
- ROPGAP3 (Rho GTPase activating protein with PAK-box/P21-Rho-binding domain-containing protein)
- ROPGEF4 (RHO guanyl-nucleotide exchange factor 4)
- RWA1 (O-acetyltransferase family protein)
- RWA2 (O-acetyltransferase family protein)
- RWA3 (O-acetyltransferase family protein)
- RWA4 (O-acetyltransferase family protein)
- VND7 (vascular related NAC-domain protein 7)
- XND1 (xylem NAC domain 1)
- ZFWD1 (zinc finger WD40 repeat protein 1)
